Ortholog: MFS transporter, DHA1 family, quinidine resistance protein 1/2
KEGG ortholog K28507
Symbol: QDR1_2

Functional classification
* KEGG Orthology (KO) > Brite Hierarchies > Protein families: signaling and cellular processes > Transporters
* Transporters > Major facilitator superfamily (MFS) > Drug transporters > Drug:H+ antiporter-1 (12 spanner) (DHA1) family

Genes in model organisms
* Saccharomyces cerevisiae (budding yeast): QDR1, QDR2

Cross-references
* COG: COG2814
* GO: 0015565 0042910
* TC: 2.A.1.2.31 2.A.1.2.115

References
* Nunes PA et al. Resistance and adaptation to quinidine in Saccharomyces cerevisiae: role of QDR1 (YIL120w), encoding a plasma membrane transporter of the major facilitator  superfamily required for multidrug resistance. Antimicrob Agents Chemother 45:1528-34 (2001) doi:10.1128/AAC.45.5.1528-1534.2001
* Rios G et al. Role of the yeast multidrug transporter Qdr2 in cation homeostasis and the oxidative stress response. FEMS Yeast Res 13:97-106 (2013) doi:10.1111/1567-1364.12013
* Tenreiro S et al. The yeast multidrug transporter Qdr3 (Ybr043c): localization and role as a determinant of resistance to quinidine, barban, cisplatin, and bleomycin. Biochem Biophys Res Commun 327:952-9 (2005) doi:10.1016/j.bbrc.2004.12.097
